MNXR121451: aromatic aldoxime N-monooxygenase

Reaction: (E)-phenylacetaldehyde oxime + glutathione + a reduced flavin + O2 = (Z)-1-(glutathione-S-yl)-2-phenylacetohydroximate + an oxidized flavin + 2 H2O
Not balanced or not checked.
EC numbers: 1.14.14.45 (aromatic aldoxime N-monooxygenase)

The same reaction in each source database:
- MetaCyc RXN-18159: (E)-phenylacetaldehyde oxime + dioxygen + a reduced [NADPH-hemoprotein reductase] + glutathione => (Z)-1-(glutathion-S-yl)-N-hydroxy-2-phenylethan-1-imine + an oxidized [NADPH-hemoprotein reductase] + 2 H2O
